fucosterol
Homo sapiens, Comparative Toxicogenomics Database, MeSH C015896

Fucosterol results in decreased activity of protein:
- PTPN1 (PMID 23994501)
